Organism: Rattus norvegicus
Source: PhosphoSitePlus regulatory sites

Modified sites with a known effect (2):
- T180 phosphorylation: RHTDDEMtGYVATRW | domain Pkinase | function: activity, induced; enzymatic activity, induced | process: apoptosis, induced; cell growth, altered | PMID 10473611; 25371038; 28039298
- Y182 phosphorylation: TDDEMTGyVATRWYR | domain Pkinase | function: activity, induced; enzymatic activity, induced | process: apoptosis, induced; cell growth, altered | PMID 10473611; 25371038; 28039298

Protein: Mapk14 (mitogen activated protein kinase 14)
Protein type: EC 2.7.11.24; KINASE; Kinase, protein; Protein kinase, CMGC; Protein kinase, Ser/Thr (non-receptor)
UniProt: P70618
